Participants:
- 3-hydroxytetradecanoyl-CoA [3-hydroxytetradecanoyl-CoA(4−)]: CHEBI:84198; formula C35H58N7O18P3S, charge -4; SMILES CCCCCCCCCCCC(O)CC(=O)SCCNC(=O)CCNC(=O)[C@H](O)C(C)(C)COP(=O)([O-])OP(=O)([O-])OC[C@H]1O[C@@H](n2cnc3c(N)ncnc32)[C@H](O)[C@@H]1OP(=O)([O-])[O-]
- 2 x malonyl-CoA [malonyl-CoA(5−)]: CHEBI:57384; formula C24H33N7O19P3S, charge -5; SMILES CC(C)(COP(=O)([O-])OP(=O)([O-])OC[C@H]1O[C@@H](n2cnc3c(N)ncnc32)[C@H](O)[C@@H]1OP(=O)([O-])[O-])[C@@H](O)C(=O)NCCC(=O)NCCSC(=O)CC(=O)[O-]
- 2 x H(+) [hydron]: CHEBI:15378; formula H, charge 1; SMILES [H+]
- 4-hydroxy-6-(2-hydroxytridecyl)-pyran-2-one: CHEBI:85474; formula C18H30O4, charge 0; SMILES CCCCCCCCCCCC(O)Cc1cc(O)cc(=O)o1
- 2 x CO2 [carbon dioxide]: CHEBI:16526; formula CO2, charge 0; SMILES O=C=O
- 3 x CoA [coenzyme A(4−)]: CHEBI:57287; formula C21H32N7O16P3S, charge -4; SMILES CC(C)(COP(=O)([O-])OP(=O)([O-])OC[C@H]1O[C@@H](n2cnc3c(N)ncnc32)[C@H](O)[C@@H]1OP(=O)([O-])[O-])[C@@H](O)C(=O)NCCC(=O)NCCS
Reaction SMILES (left to right): CCCCCCCCCCCC(O)CC(=O)SCCNC(=O)CCNC(=O)[C@H](O)C(C)(C)COP(=O)([O-])OP(=O)([O-])OC[C@H]1O[C@@H](N2C=NC3=C2N=CN=C3N)[C@H](O)[C@@H]1OP(=O)([O-])[O-].CC(C)(COP(=O)([O-])OP(=O)([O-])OC[C@H]1O[C@@H](N2C=NC3=C2N=CN=C3N)[C@H](O)[C@@H]1OP(=O)([O-])[O-])[C@@H](O)C(=O)NCCC(=O)NCCSC(=O)CC(=O)[O-].CC(C)(COP(=O)([O-])OP(=O)([O-])OC[C@H]1O[C@@H](N2C=NC3=C2N=CN=C3N)[C@H](O)[C@@H]1OP(=O)([O-])[O-])[C@@H](O)C(=O)NCCC(=O)NCCSC(=O)CC(=O)[O-].[H+].[H+]>>CCCCCCCCCCCC(O)CC1=CC(O)=CC(=O)O1.O=C=O.O=C=O.CC(C)(COP(=O)([O-])OP(=O)([O-])OC[C@H]1O[C@@H](N2C=NC3=C2N=CN=C3N)[C@H](O)[C@@H]1OP(=O)([O-])[O-])[C@@H](O)C(=O)NCCC(=O)NCCS.CC(C)(COP(=O)([O-])OP(=O)([O-])OC[C@H]1O[C@@H](N2C=NC3=C2N=CN=C3N)[C@H](O)[C@@H]1OP(=O)([O-])[O-])[C@@H](O)C(=O)NCCC(=O)NCCS.CC(C)(COP(=O)([O-])OP(=O)([O-])OC[C@H]1O[C@@H](N2C=NC3=C2N=CN=C3N)[C@H](O)[C@@H]1OP(=O)([O-])[O-])[C@@H](O)C(=O)NCCC(=O)NCCS
Status: approved, chemically balanced.

Enzymes curated in Swiss-Prot (1 proteins, 1 organisms):
- Mycobacterium tuberculosis (strain ATCC 25618 / H37Rv): pks18, Alpha-pyrone synthesis polyketide synthase-like Pks18 (P9WPF1; physiological direction left-to-right; experimental; PMID:15984864)

Literature: PMID:15984864

These participants make up RHEA:45856: 3-hydroxytetradecanoyl-CoA + 2 malonyl-CoA + 2 H(+) = 4-hydroxy-6-(2-hydroxytridecyl)-pyran-2-one + 2 CO2 + 3 CoA
